SBML model, repository sybila/biodivine-boolean-models: source_original (part 2 of 2)

Organism: Homo sapiens

- SERPINE1: level 1 if (sa503 = 1 or sa194 = 1 or sa242 = 1 or sa519 = 1) and sa400 = 0; otherwise 0
   inputs: aldosterone_simple_molecule_blood (activates), angiotensin II_simple_molecule (activates), angiotensin I-7_simple_molecule (inhibits), IL6 (activates), AGTR1_blood (activates)
   PMID 2091055, PMID 8034668, PMID 20591974, PMID 11983698
   Ang II increased PAI-1 and tissue plasminogen activator (t-PA) release, while its metabolite angiotensin-(1-7) (Ang-(1-7)) amino acid fragment decreased them. PMID:12091055 Although IL-6 alone had only a modest effect on PAI-1 expression, in combination with IL-1, it caused a synergistic induction of PAI-1 mRNA accumulation. PMID:8034668 Aldosterone increases expression of PAI-1 in H9c2 cells expressed NR3C2. PMID:20591974 Ang II activates PAI-1 gene expression through the AT1 receptor and involves the calcium-dependent activation of calcineurin and the nuclear translocation of NFAT. PMID:1198
- TAFI: level 1 if sa181 = 1; otherwise 0
   inputs: Thrombin_blood_active (activates)
   PMID 23809134
   TAFI(CPB2 gene) peptidase was activated by thrombin. PMID: 7782309
- PLAU: level 1 if sa224 = 0; otherwise 0
   inputs: SERPINE1 (inhibits)
   PMID 21199867
   PAI-1 specifically and rapidly inhibits uPA and tissue-type PA (tPA). PMID:21199867
- TNF: level 1 if sa207 = 1 or sa416 = 1; otherwise 0
   inputs: SARS-CoV-2 infection_phenotype (activates), cytokine storm_phenotype (activates)
   PMID 32504360
   IL-6 (19.23%), IL-10 (50%), TNF-alpha (11.54%) and IFN-gamma (19.23%) were elevated 6 infants with SARS-CoV-2 infection in Wuhan. PMID:32504360
- IL6: level 1 if sa207 = 1 or sa416 = 1; otherwise 0
   inputs: SARS-CoV-2 infection_phenotype (activates), cytokine storm_phenotype (activates)
   PMID 32286245
   A meta-analysis on COVID-19 patients was performed, comparing 21 studies, totaling 3377 patients and 33 laboratory parameters. Patients with severe and fatal disease had significantly increased white blood cell (WBC) count, and decreased lymphocyte and platelet counts compared to non-severe disease and survivors. Inflammatory biomarkers such as IL-6, IL-10 and serum ferritin were highly upregulated in patients with severe and fatal disease. PMID:32286245
- IL1B: level 1 if sa207 = 1 or sa416 = 1; otherwise 0
   inputs: SARS-CoV-2 infection_phenotype (activates), cytokine storm_phenotype (activates)
   PMID 32359396
   the expression of IL1-beta was increased in blood od COVID-19 patient. PMID: 32359396
- Kininogen: level 1 if csa11 = 1; otherwise 0
   inputs: KNG1:KLKB1_complex (activates)
   PMID 6768384, PMID 4627469
   Factor XIIa converts prekallikrein to kallikrein. PMID: 6768384 Kallikrein digests KNG1 to release bradykinin. PMID: 4627469
- Kallikrein: level 1 if csa11 = 1 or sa167 = 1 and sa165 = 1; otherwise 0
   inputs: KNG1:KLKB1_complex (activates), KLKB1 (activates), F12a (activates)
   PMID 6768384, PMID 4627469, PMID 21304106
   Factor XIIa converts prekallikrein to kallikrein. PMID: 6768384 Kallikrein digests KNG1 to release bradykinin. PMID: 4627469 Prekallikrein is cleaved by factor XII to form kallikrein, which then cleaves factor XII first to alpha-factor XIIa and then trypsin cleaves it to beta-factor XIIa. Alpha-factor XIIa activates factor XI to factor XIa. PMID:21304106
- C5a: level 1 if (csa35 = 1 or csa27 = 1) and sa314 = 1 or sa207 = 1 or sa212 = 1; otherwise 0
   inputs: C5 (activates), C2a:C4b_complex (activates), C3b:Bb:C3b_complex (activates), SARS-CoV-2 infection_phenotype (activates), Plasmin (activates)
   PMID 30083158, PMID 12878586, PMID 27077125
   The first step requires cleavage of C5 into the small anaphylatoxin C5a and the large fragment C5b by the C5 convertase. PMID: 30083158 Kinetic parameters revealed that the soluble form of the enzyme (C4b,C2a) cleaved C5 at a catalytic rate similar to that of the surface-bound form (EAC1,C4b,C2a). PMID: 12878586 When the density of C3b molecules on the cell surface becomes sufficiently high, the existing C3 convertases (C4b2a and C3bBb) gain the ability to cleave C5, leading to formation of C5a and C5b. PMID: 30083158 The first step requires cleavage of C5 into the small anaphylatoxin C5a and
- Thrombosis_phenotype_blood: level 1 if sa244 = 1 or sa242 = 1 or sa238 = 1 or sa304 = 1 or sa306 = 1 or sa410 = 1 or sa411 = 1 or sa387 = 1 or csa32 = 1 or sa194 = 1; otherwise 0
   inputs: IL1B (activates), IL6 (activates), TNF (activates), IL8 (activates), IL2RA (activates), CRP (activates), VWF (activates), C4d (activates), C5b-9_complex_endothelium, vascular (csa32) (activates), angiotensin II_simple_molecule (activates)
   PMID 27561337, PMID 27561337, PMID 27561337, PMID 27561337, PMID 20483636, PMID 9490235
   The effects of IL-1β, IL-6 and IL-8 at low physiological levels, representative of chronic inflammation, by using scanning electron microscopy and thromboelastography were investigated. All three interleukins caused the viscoelastic properties to display an increased hypercoagulability of whole blood and pathology of both erythrocytes and platelets. The most pronounced changes were noted where all three cytokines caused platelet hyper-activation and spreading. PMID: 27561337 The effects of IL-1β, IL-6 and IL-8 at low physiological levels, representative of chronic inflammation, by using scanni
- Thrombomodulin: level 1 if sa207 = 1; otherwise 0
   inputs: SARS-CoV-2 infection_phenotype (activates)
   The level of Thrombomodulin was higher in COVID-19 patients were higher than health controls, and also higher in the patients with thrombotic disease than without thrombotic disease in whole blood samples. DOI:10.1101/2020.04.25.20077842
- IL8: level 1 if sa207 = 1 or sa416 = 1; otherwise 0
   inputs: SARS-CoV-2 infection_phenotype (activates), cytokine storm_phenotype (activates)
   PMID 32286245
   A meta-analysis on COVID-19 patients was performed, comparing 21 studies, totaling 3377 patients and 33 laboratory parameters. Patients with severe and fatal disease had significantly increased white blood cell (WBC) count, and decreased lymphocyte and platelet counts compared to non-severe disease and survivors. Inflammatory biomarkers such as IL-8, IL2R, IL-1B, IL-6, IL-10 and serum ferritin were highly upregulated in patients with severe and fatal disease. PMID:32286245
- IL2RA: level 1 if sa207 = 1 or sa416 = 1; otherwise 0
   inputs: SARS-CoV-2 infection_phenotype (activates), cytokine storm_phenotype (activates)
   PMID 32286245
   A meta-analysis on COVID-19 patients was performed, comparing 21 studies, totaling 3377 patients and 33 laboratory parameters. Patients with severe and fatal disease had significantly increased white blood cell (WBC) count, and decreased lymphocyte and platelet counts compared to non-severe disease and survivors. Inflammatory biomarkers such as IL-8, IL2R, IL-1B, IL-6, IL-10 and serum ferritin were highly upregulated in patients with severe and fatal disease. PMID:32286245
- C3a: level 1 if (csa26 = 1 or csa35 = 1) and sa252 = 1; otherwise 0
   inputs: C3 (activates), C3b:Bb_complex (activates), C2a:C4b_complex (activates)
   PMID 427127, PMID 17395591
   C3 converting enzyme activity digests C3 into C3a and C3b fragments. PMID; 1244096 C3 convertases, C4b2a and C3bBb, cleave C3 into the anaphylatoxin C3a and C3b. PMID: 17395591
- C3b: level 1 if (csa26 = 1 or csa35 = 1) and sa252 = 1; otherwise 0
   inputs: C3 (activates), C3b:Bb_complex (activates), C2a:C4b_complex (activates)
   PMID 427127, PMID 17395591
   C3 converting enzyme activity digests C3 into C3a and C3b fragments. PMID; 1244096 C3 convertases, C4b2a and C3bBb, cleave C3 into the anaphylatoxin C3a and C3b. PMID: 17395591
- MASP1: level 1 if sa362 = 1; otherwise 0
   inputs: MBL2 (activates)
   PMID 11290788
   MBL2 interacts with MASP1. PMID:11290788
- C4a: level 1 if sa363 = 1 and sa459 = 1; otherwise 0
   inputs: C4 (activates), MASP2 (activates)
   PMID 21664989
   C4 complement component was activated by MASP2. PMID:22949645
- C4b: level 1 if sa363 = 1 and sa459 = 1; otherwise 0
   inputs: C4 (activates), MASP2 (activates)
   PMID 21664989
   C4 complement component was activated by MASP2. PMID:22949645
- C2a: level 1 if sa366 = 1 and sa358 = 1; otherwise 0
   inputs: C2 (activates), MASP1 (activates)
   PMID 10946292
   C2 complement component was activated by MASP1. PMID:10946292
- C2b: level 1 if sa366 = 1 and sa358 = 1; otherwise 0
   inputs: C2 (activates), MASP1 (activates)
   PMID 10946292
   C2 complement component was activated by MASP1. PMID:10946292
- C4d: level 1 if sa365 = 1 and sa385 = 1 or sa391 = 1 or sa207 = 1; otherwise 0
   inputs: C4b (activates), CFI (activates), S (activates), SARS-CoV-2 infection_phenotype (activates)
   PMID 19362461, PMID 32299776, PMID 32299776
   C4 is activated by enzymatic cleavage into C4a and C4b that can bind covalently to proteins or carbohydrates through a thioester bond. C4b is cleaved successively by factor I (CFB) leaving first iC4b and then C4d bound to the membrane. PMID:19362461 There was co-localization of COVID-19 spike glycoproteins with C4d and C5b-9 in the interalveolar septa and the cutaneous microvasculature of 2 cases examined. PMID: 32299776 Acute respiratory failure and a systemic coagulopathy are critical aspects of the morbidity and mortality characterizing infection with severe acute respiratory distress syndr
- C4d deposition_phenotype: level 1 if sa387 = 1; otherwise 0
   inputs: C4d (activates)
   PMID 19362461
   Extensive C4d deposition localized to the interalveolar septal capillaries and in microvasculature was then demonstrated in covid-19 patients. PMID:32299776
- septal capillary necrosis_phenotype: level 1 if sa388 = 1; otherwise 0
   inputs: C4d deposition_phenotype (activates)
   PMID 19362461
   The C4d deposits in lung transplants were associated with septal capillary necrosis and deposition of IgG, C1q, C3, and or C5b-9. PMID:19362461
- C5b-9 deposition_phenotype: level 1 if csa32 = 1; otherwise 0
   inputs: C5b-9_complex_endothelium, vascular (csa32) (activates)
   PMID 19362461
   The pulmonary findings of covid-19 cases were accompanied by significant deposits of terminal complement components C5b-9 (membrane attack complex), C4d, and mannose binding lectin (MBL)-associated serine protease (MASP)2, in the microvasculature, consistent with sustained, systemic activation of the complement pathways in covid-19 patients with microvascular injury and thrombosis. PMID: 32299776
- ACE2_endothelium, vascular: level 1 if sa398 = 1 and sa207 = 0; otherwise 0
   inputs: ACE2_blood (activates), SARS-CoV-2 infection_phenotype (inhibits)
   PMID 16008552
   The entry of SARS-CoV2 into the cells through membrane fusion markedly down-regulates ACE2 receptors, with loss of the catalytic effect of these receptors at the external site of the membrane. PMID: 32336612 The role of ACE2 active‐site residues was explored by site‐directed mutagenesis. Arg273 was found to be critical for substrate binding such that its replacement causes enzyme activity to be abolished. Although both His505 and His345 are involved in catalysis, it is His345 and not His505 that acts as the hydrogen bond donor/acceptor in the formation of the tetrahedral peptide intermediate.
- Fibrin monomer: level 1 if (sa203 = 1 or sa207 = 1) and csa17 = 1 and csa25 = 0; otherwise 0
   inputs: Fibrinogen_complex (activates), Thrombin:Thrombomodulin_complex (inhibits), Thrombin_blood (activates), SARS-CoV-2 infection_phenotype (activates)
   PMID 6282863, PMID 28228446, PMID 2117226
   Fibrin formation involves thrombin-mediated proteolytic cleavage and removal of N-terminal fibrinopeptides from the Aα and Bβ chains.PMID: 28228446 Complex formation between thrombin and thrombomodulin inhibits both thrombin-catalyzed fibrin formation and factor V activation.PMID: 6282863 The values of D-dimer, fibrin/fibrinogen degradation products (FDP), and fibrinogen (FIB) in all SARS-CoV-2 cases were substantially higher than those in healthy controls. PMID:2117226
- angiotensin I-7_simple_molecule: level 1 if sa194 = 1 and sa394 = 1; otherwise 0
   inputs: angiotensin II_simple_molecule (activates), ACE2_endothelium, vascular (activates)
   PMID 23392115
   The main role of ACE2 is the degradation of Ang II resulting in the formation of angiotensin 1-7 (Ang 1-7) which opposes the actions of Ang II. PMID:22536270 ACE2 metabolizes ANG II to Ang 1-7 in the kidney at neutral and basic pH, while prolylcarboxypeptidase catalyzes the same reaction at acidic pH. PMID:23392115 The entry of SARS-CoV2 into the cells through membrane fusion markedly down-regulates ACE2 receptors, with loss of the catalytic effect of these receptors at the external site of the membrane. PMID: 32336612
- Bradykinin: level 1 if csa11 = 1; otherwise 0
   inputs: KNG1:KLKB1_complex (activates)
   PMID 6768384, PMID 4627469
   Factor XIIa converts prekallikrein to kallikrein. PMID: 6768384 Kallikrein digests KNG1 to release bradykinin. PMID: 4627469
- Bradykinin(1-5): level 1 if sa402 = 1 and sa198 = 1; otherwise 0
   inputs: Bradykinin (activates), ACE (activates)
   PMID 10969042
   Bradykinin concentrations and the ratio of bradykinin to its stable metabolite BK1–5 (RPPGF) were significantly increased in patients presenting with angiotensin-converting enzyme (ACE) inhibitor-associated angioedema compared to ACE inhibitor-treated controls. PMID: 30036596 ACE catalyses degradation of Bradykinin in human plasma. PMID:10749699
- apoptosis_phenotype: level 1 if sa390 = 1; otherwise 0
   inputs: C5b-9 deposition_phenotype (activates)
   PMID 10807586
   C5b-9 membrane attack complex mediates endothelial cell apoptosis in experimental glomerulonephritis. PMID:10807586
- platelet aggregation_phenotype: level 1 if sa390 = 1; otherwise 0
   inputs: C5b-9 deposition_phenotype (activates)
   PMID 19362461
   The involvement of MAC in the intravascular release of vWf and aggregation of platelets in organ allografts has been demonstrated by experiments in C6 deficient rats. PMID:19362461
- CRP: level 1 if sa207 = 1; otherwise 0
   inputs: SARS-CoV-2 infection_phenotype (activates)
   PMID 32171076
   Patients with COVID-19 commonly show higher concentration of CRP. PMID:32171076
- VWF: level 1 if sa207 = 1; otherwise 0
   inputs: SARS-CoV-2 infection_phenotype (activates)
   PMID 32367170
   Von Willebrand (vWF) activity, vWF antigen and FVIII were considerably increased in patients with COVID-19.PMID: 32367170
- MASP2 deposition_phenotype: level 1 if sa459 = 1; otherwise 0
   inputs: MASP2 (activates)
   PMID 32299776
   Extensive C4d deposition localized to the interalveolar septal capillaries and in microvasculature was then demonstrated in covid-19 patients. PMID: 32299776
- Fibrin polymer: level 1 if sa395 = 1 and sa425 = 1; otherwise 0
   inputs: Fibrin monomer (activates), F13a (activates)
   PMID 29096812, PMID 7577232
   The fibrin monomers spontaneously polymerize end to end in a half-staggered,overlapping manner to form double-strandedfibrin protofibrils. PMID: 29096812 Fibrin strength is enhanced by factor XIIIa, a transglutaminase activatedby thrombin, which cross-links the D domains of adjacentfibrin monomers, as wellas thea-chains of opposing monomers to for D-dimer and a-polymers, respectively. PMID: 7577232
- platelet activation_phenotype: level 1 if csa40 = 1 or csa42 = 1; otherwise 0
   inputs: GP6:alpha2beta1:VWF_complex (activates), Fibrinogen:GP6_complex (activates)
   PMID 25051961, PMID 29472360
   GPVI and α2β1 to primary hemostasis confirm that collagen binding by VWF, GPVI, and α2β1 have major roles in thrombus formation. PMID: 25051961 Human glycoprotein VI binds to immobilized fibrinogen and show that this contributes to platelet spreading and platelet aggregation under flow. PMID: 29472360
- thrombus formation_phenotype: level 1 if sa430 = 1 or sa483 = 0 or sa484 = 1; otherwise 0
   inputs: platelet activation_phenotype (activates), MAS1 (inhibits), AGTR1_platelet (activates)
   PMID 25051961, PMID 19465929, PMID 18026570, PMID 21789389, PMID 16391415
   By using high-resolution intravital imaging techniques and hydrodynamic analyses, it was shown that platelet aggregation is primarily driven by changes in blood flow parameters (rheology), with soluble agonists having a secondary role, stabilizing formed aggregates. It was found that in response to vascular injury, thrombi initially develop through the progressive stabilization of discoid platelet aggregates. Analysis of blood flow dynamics revealed that discoid platelets preferentially adhere in low-shear zones at the downstream face of forming thrombi, with stabilization of aggregates depend
- MASP2: level 1 if sa207 = 1; otherwise 0
   inputs: SARS-CoV-2 infection_phenotype (activates)
   PMID 11290788, PMID 32299776
   MBL2 interacts with MASP2. PMID:11290788 These pulmonary findings were accompanied by significant deposits of terminal complement components C5b-9 (membrane attack complex), C4d, and mannose binding lectin (MBL)-associated serine protease (MASP)2, in the microvasculature, consistent with sustained, systemic activation of the alternative and lectin-based complement pathways. PMID:32299776
- MAS1: level 1 if sa400 = 1; otherwise 0
   inputs: angiotensin I-7_simple_molecule (activates)
   PMID 18026570
   Specific binding of Ang-(1-7) was observed in Mas+/+ mouse platelets. No Ang-(1-7) binding was observed in Mas-/- mice. PMID:18026570
- AGTR1_platelet: level 1 if sa194 = 1; otherwise 0
   inputs: angiotensin II_simple_molecule (activates)
   PMID 8158359
   Angiotensin II binds to AT1 receptor in human platelets. PMID: 8158359 AT1 receptor activation requires interaction of Phe8 side chain of Ang II with His256, which is achieved by docking the alpha-COOH group of Phe8 to Lys199. PMID: 7499361 The docking of Arg2 of angiotensin II with Asp281 of AT1 receptor is essential for full agonism. PMID: 7759541
- SARS-CoV-2 viral entry_phenotype: level 1 if csa37 = 1; otherwise 0
   inputs: ACE2:Spike_complex (activates)
   PMID 32142651
   SARS-2-S exploits ACE2 for entry. SARS-CoV-2 can use TMPRSS2 for S protein priming and camostat mesylate, an inhibitor of TMPRSS2, blocks SARS-CoV-2 infection of lung cells. PMID:32142651
- aldosterone_simple_molecule_blood: level 1 if sa194 = 1 or sa521 = 1 or sa519 = 1 or sa527 = 1 or sa207 = 1; otherwise 0
   inputs: angiotensin II_simple_molecule (activates), K+_ion (activates), AGTR1_blood (activates), ACTH_simple_molecule (activates), SARS-CoV-2 infection_phenotype (activates)
   PMID 8404594, PMID 173529, PMID 32565254
   Aldosterone plasmatic concentration was increased in group of patients with COVID-19 associated acute kindney injury (AKI) compared with COVID-19 patients without AKI. PMID:32565254 The production of aldosterone by isolated canine zona glomerulosa cells was measured after the incubation of cell suspensions with angiotensin II and ACTH, and during changes in extracellular potassium concentration. PMID:173529 The stimulation of aldosterone secretion is mediated via the type 1 AI1 (ATl) receptor coupled to polyphosphoinositidase C, and this response is accompanied by an increase in Ca2+ in human
- aldosterone_simple_molecule_endothelium, vascular: level 1 if sa503 = 1; otherwise 0
   inputs: aldosterone_simple_molecule_blood (activates)
   PMID 8202152
   Aldoscterone was translocated from exreacellular space into cytoplasm. PMID:18202152
- NR3C2: level 1 if sa509 = 1 or sa519 = 1; otherwise 0
   inputs: aldosterone_simple_molecule_endothelium, vascular (activates), AGTR1_blood (activates)
   PMID 21349712, PMID 7045029
   Alodosterone binds to NR3C receptor. PMID:21349712 The mRNA expression of MR (Nr3c2) in the renal medulla was 40% lower in Agtr1a-/- compared to WT mice, and was unaffected by aldosterone in either group. PMID:27045029
- vascular remodeling_phenotype: level 1 if sa509 = 1; otherwise 0
   inputs: aldosterone_simple_molecule_endothelium, vascular (activates)
   PMID 27045029
   Aldosterone induced aortic and small artery remodeling, impaired endothelium-dependent relaxation in WT mice, and enhanced fibronectin and collagen deposition and vascular inflammation. None of these vascular effects were observed in Agtr1a-/- mice. PMID:27045029
- AGTR1_blood: level 1 if sa194 = 1; otherwise 0
   inputs: angiotensin II_simple_molecule (activates)
   PMID 11983698
- K+_ion: level 1 if sa531 = 0; otherwise 0
   inputs: Hypokalemia_phenotype (inhibits)
   PMID 32525548
   The patients with COVID-19 were classified as having severe hypokalemia (plasma potassium less then3 mmol/L), hypokalemia (plasma potassium 3-3.5 mmol/L), and normokalemia (plasma potassium more then 3.5 mmol/L). PMID:32525548
- Thrombosis_phenotype_human host: level 1 if sa516 = 1 or sa519 = 1; otherwise 0
   inputs: NR3C2 (activates), AGTR1_blood (activates)
   PMID 3165516, PMID 26709040
   Acute administration of aldosterone in rats increased the density of fibrin net and platelet aggregates in clots as well as reduced fibrinolysis. These effects were observed within 10 min and were partially suppressed by eplerenone. Moreover, acute administration of aldosterone in mice enhanced platelet accumulation at the site of endothelial injury induced by laser and increased the area of irreversibly activated platelets in FeCl3-induced thrombus. These results demonstrate that aldosterone acutely affects platelets, coagulation, and fibrinolysis, leading to an enhanced thrombosis. The aldos
- vascular inflammation_phenotype: level 1 if sa509 = 1; otherwise 0
   inputs: aldosterone_simple_molecule_endothelium, vascular (activates)
   PMID 27045029
   Aldosterone induced aortic and small artery remodeling, impaired endothelium-dependent relaxation in WT mice, and enhanced fibronectin and collagen deposition and vascular inflammation. None of these vascular effects were observed in Agtr1a-/- mice. PMID:27045029
- Hypokalemia_phenotype: level 1 if sa207 = 1 or sa503 = 1; otherwise 0
   inputs: SARS-CoV-2 infection_phenotype (activates), aldosterone_simple_molecule_blood (activates)
   PMID 32525548, PMID 32252108
   Severe acute respiratory syndrome coronavirus 2 has caused a global outbreak of coronavirus disease 2019 (COVID-19). Severe acute respiratory syndrome coronavirus 2 binds angiotensin-converting enzyme 2 of the rennin-angiotensin system, resulting in hypokalemia. PMID:32525548 Hypokalemia is found in 9-37% of all cases of PA with a predominance in patients with aldosterone producing adenoma. PMID:32252108